Cytosolic delivery of the immunological adjuvant Poly I:C and cytotoxic drug crystals via a carrier-free strategy significantly amplifies immune response
PMC8546930
